MNXR103844: RE3238

Reaction: (11Z)-eicosenoyl-CoA (MNXM1103876) + H2O (WATER) = (11Z)-eicosenoate (MNXM1107952) + H(+) (MNXM1) + CoA (MNXM727276)
Mass and charge balanced.
EC numbers: 3.1.2.-

The same reaction in each source database:
- BiGG RE3238C (RE3238): Coenzyme A + H+ + 11-cis-eicosenoate = H2O H2O + 11-cis-eicosenoyl-CoA
- KEGG R08186: Icosenoyl-CoA + H2O <=> CoA + Icosenoic acid
- ModelSEED rxn11721 (R08186): H2O + Icosenoyl-CoA = CoA + H+ + Icosenoic acid
- VMH RE3238C: Water + 11-cis-eicosenoyl-CoA => h + Coenzyme A + Eicosenoic acid
